NCR3: innate immunity interactions
Curated in InnateDB. Organism: Homo sapiens.

NCR3 (NKp30) physically associates with NCR3LG1 (B7-H6) (physical association). surface plasmon resonance array, PMID 21422170
NCR3 (NKp30) physically associates with NCR3LG1 (B7-H6) (physical association). x-ray crystallography, PMID 21422170